A human signalling or metabolic network element (an asterisk marks a variant)

## Definition
TAX -> SRF => (FOS,FOSL1,EGR1,EGR2)

## Steps
Step 1: TAX (tax) activates SRF.
Step 2: SRF induces expression of (FOS,FOSL1,EGR1,EGR2).

## Perturbants
K21857 (TAX)  tax; HTLV protein Tax-1

## Genes
SRF; serum response factor (GeneID 6722)
FOS; Fos proto-oncogene, AP-1 transcription factor subunit (GeneID 2353)
FOSL1; FOS like 1, AP-1 transcription factor subunit (GeneID 8061)
EGR1; early growth response 1 (GeneID 1958)
EGR2; early growth response 2 (GeneID 1959)

This network is HTLV-1 Tax to SRF-mediated transcription.
KEGG network element N00509, Homo sapiens
Type: Pathogen

## Network maps
Human T-cell leukemia virus 1 (HTLV-1) (nt06160)

## Pathways
Human T-cell leukemia virus 1 infection (hsa05166)

## Diseases
Adult T-cell leukemia (H00009)

## References
Fujii M et al. Interaction of HTLV-1 Tax1 with p67SRF causes the aberrant induction of cellular immediate early genes through CArG boxes. Genes Dev 6:2066-76 (1992) PMID:1427072
Boxus M et al. The HTLV-1 Tax interactome. Retrovirology 5:76 (2008) doi:10.1186/1742-4690-5-76
Azran I et al. Role of Tax protein in human T-cell leukemia virus type-I leukemogenicity. Retrovirology 1:20 (2004) doi:10.1186/1742-4690-1-20
